Compound: Questin
KEGG compound C01448
Also called: 1,6-Dihydroxy-8-methoxy-3-methylanthracene-9,10-dione

[Properties]
- Formula: C16H12O5
- Exact mass: 284.0685
- Mol weight: 284.26

[Reactions]
- Questin hydroquinone + NADP+ <=> Questin + NADPH + H+ (R02417, EC 1.1.1.443)
- S-Adenosyl-L-methionine + Emodin <=> S-Adenosyl-L-homocysteine + Questin (R10472, EC 2.1.1.283)

[Classification]
- Lipids > PK  Polyketides > PK13 Aromatic polyketides > PK1304 Anthracenes and phenanthrenes
- Phytochemical compounds > Polyketides > Anthraquinones > Anthraquinone type

[Cross-references]
- CAS: 3774-64-9
- PubChem: 4625
- KNApSAcK: C00000570 C00033337
- NIKKAJI: J13.495C
